Curated chemical-gene interactions, Comparative Toxicogenomics Database
Organism: organism not stated

The compound results in decreased activity of protein:
- PTGS2 (PMID 12434137)

The compound results in decreased expression of protein:
- PTGS2 (PMID 15023870)

Compound: 3-(3,4-difluorophenyl)-4-(4-(methylsulfonyl)phenyl)-2(5H)-furanone (MeSH C102563)
